methyl phenylacetate
Uraba lugens, Comparative Toxicogenomics Database, MeSH C024906

Effects on cell and tissue processes:
- [methyl phenylacetate results in increased sensory perception of chemical stimulus] which results in increased positive regulation of neuronal action potential, in Sensilla, Olfactory Receptor Neurons (PMID 25937382)
- methyl phenylacetate results in increased sensory perception of chemical stimulus, in Sensilla, Olfactory Receptor Neurons (PMID 25937382)
